GLB1: pathway-derived functional interactions
Reactome functional interaction network. Organism: Homo sapiens.

- GLB1 acts on [catalysis] GM2A, PSAP.
- GLB1 is functionally linked, without direction, to [same complex] CTSA, NEU1, NEU4.